Ortholog: Golgi apparatus membrane protein TVP15
KEGG ortholog K26750
Symbol: TVP15

Functional classification
KEGG Orthology (KO) > Brite Hierarchies > Protein families: genetic information processing > Membrane trafficking
Membrane trafficking > Endosome - Golgi transport > Others > Others

Genes in model organisms
Saccharomyces cerevisiae (budding yeast): TVP15
Schizosaccharomyces pombe (fission yeast): tvp15

References
Inadome H et al. Tvp38, Tvp23, Tvp18 and Tvp15: novel membrane proteins in the Tlg2-containing Golgi/endosome compartments of Saccharomyces cerevisiae. Exp Cell Res 313:688-97 (2007) PMID:17178117
